thioperamide
Rattus norvegicus, Comparative Toxicogenomics Database, MeSH C052075

Thioperamide results in decreased activity of protein:
- Hrh3 (PMID 21276809)
- Hrh4 (PMID 22995146)

Interactions in context:
- [thioperamide results in increased abundance of Histamine] which results in increased activity of HRH2 protein (PMID 11640976)
- [[thioperamide results in increased abundance of Histamine] which results in increased activity of HRH2 protein] which results in decreased susceptibility to Scopolamine (PMID 11640976)
- [zolantidine binds to and results in decreased activity of HRH2 protein] which results in decreased susceptibility to thioperamide (PMID 11640976)
- thioperamide binds to and results in decreased activity of HRH3 protein (PMID 11640976)
- thioperamide inhibits the reaction [[imetit results in increased activity of HRH3 protein] inhibits the reaction [Colforsin results in increased abundance of Cyclic AMP]] (PMID 21276809)
- thioperamide inhibits the reaction [Histamine results in increased expression of NTF3 protein] (PMID 21276809)
- thioperamide inhibits the reaction [SLC22A3 protein results in increased uptake of 1-Methyl-4-phenylpyridinium] (PMID 12411423)

Effects on cell and tissue processes:
- [thioperamide binds to and results in decreased activity of HRH3 protein] inhibits the reaction [[imetit binds to and results in increased activity of HRH3 protein] which results in decreased regulation of blood pressure], in Blood Vessels (PMID 9050021)
- [thioperamide binds to and results in decreased activity of HRH3 protein] which results in increased regulation of blood pressure, in Blood Vessels (PMID 9050021)
